EC 5.6.2.1: DNA topoisomerase (BRENDA) (part 8 of 16)
Reaction: ATP-independent breakage of single-stranded DNA, followed by passage and rejoining
Subunits in Homo sapiens: monomer [Liu 1983, Gellert 1981]; dimer (2 * 100000, SDS-PAGE. DNA topoisomerase I exists largely in a monomeric form, but also has a minor population of the dimeric form) [Suzuki 1989]; monomer (1 * 100000, SDS-PAGE. DNA topoisomerase I exists largely in a monomeric form, but also has a minor population of the dimeric form) [Suzuki 1989]; monomer (usually works as a monomer, previously shown that two molecules can form a dimer-like protein-protein complex on a suicide DNA substrate resulting in a topoisomerase I double cleavage complex. Here human topoisomerase I forms a transient dimer. Probably human topoisomerase I double cleavage complexes are part of the normal catalytic cycle of this enzyme that occur in vitro and possibly also in vivo) [Soe 2006]; monomer (765 amino acids. All type IB topoisomerases contain a conserved SKXXY signature in the region in which a tyrosine residue (Tyr-723 in the human topoisomeraseI) is the DNA-cleaving amino acid) [Reguera 2006]; relaxation activity of human TopI by adding to the core domain a series of peptides containing the C-terminal domain in the presence of DNA. Reinforced by using a two-hybrid expression system, identified proteins containing part of the linker and the C-terminal domain that supplemented the catalytic core of Saccharomyces cerevisiae topoisomerase I [Reguera 2006]; structure-activity relationship, overview [Cinelli 2009]; structure-activity relationship study, overview [Thapa 2010]; structure-function relationship, molecular dynamics modelling, detailed overview. Topo I is a single polypeptide of 765 amino acid residues comprising four domains called: N-terminal domain with residues M1-G214, core domain with I215-A635, linker domain with P636-K712, and C-terminal domain with Q713-F765 domain. The core domain is further divided into three subdomains that form two distinct lobes in the three-dimensional structure of topo I: the cap region, including subdomains I formed by residues I215-E232 and S320-S433, subdomain II formed by residues P233-M319, and the separate subdomain III consisting of residues R434-A635 [Szklarczyk 2009]; Topo I is a single polypeptide of 765 amino acid residues composed of four domains: N-terminal domain (residues 1-214), core domain (residues 215-635), linker domain (residues 636-712), and C-terminal domain (residues 713-765). The core domain is further divided into three subdomains that form two distinct lobes in the threedimensional structure of topo I: the cap, including subdomains I and II (residues 215-433), and subdomain III (residues 434-635). Interactions between N-terminal domain and other domains of topo I are different for the protein in a complex with either DNA or SRSF1 [Ishikawa 2012]
Molecular weight in Homo sapiens: 100000 Da (glycerol density gradient centrifugation, monomeric form) [Suzuki 1989]; 200000 Da (gel filtration, dimeric form) [Suzuki 1989]; 97000 Da [Gao 2006]; 91000 Da [Reguera 2006]; 70000 Da (Western blot) [Zhang 2008]
pH optimum in Homo sapiens: 7.4 (assay at) [Pham 2009, Malina 2009]; 8.6 (assay at) [Lebedeva 2009]; 7.5 (assay at) [Cinelli 2009, Peterson 2011, Arno 2013, Conda-Sheridan 2013, Proszek 2013]; 7.9 (assay at) [Thapa 2010, Shuai 2009, Chan 2009, Karki 2010, Jun 2011, Thapa 2011]; 8 (assay at) [You 2009, Arjmand 2010, Gentry 2011]; 7.5 (cleavage assay at) [Fiorani 2009]
Temperature optimum in Homo sapiens: 37-45 °C [Goulaouic 1999]; 37 °C (At 37°C, E1 double hexamers are preferentially formed. The addition of ATP/Mg2+ stimulated the binding activity of E1 at 37°C, but not at 25°C. Optimal stimulation of binding of E1 by Topo I to origin DNA occurred at 37°C in the presence of ATP/Mg 2+) [Hu 2006]; 37 °C (assay at) [Pham 2009, Lebedeva 2009, Shuai 2009, You 2009, Chan 2009, Karki 2010, Khadka 2011, Shi 2011, Jun 2011, Thapa 2011, Arjmand 2010, Gentry 2011, Arno 2013, Liu 2011a, Proszek 2013]; 25 °C (assay at) [Cinelli 2009, Peterson 2011, Conda-Sheridan 2013]; 30 °C (assay at) [Thapa 2010]; 20 °C (assay at) [Malina 2009]; 23 °C (cleavage assay at) [Fiorani 2009]
Temperature range in Homo sapiens: 25-37 °C (The effects of ATP/Mg2+ and temperature on the ability of E1 to bind origin DNA in the presence and absence of Topo I is shown. Increasing amounts of E1 were incubated with radiolabeled PV origin DNA at 37°C or 25°C in the presence or absence of ATP/Mg2+) [Hu 2006]
Crystal structure in Homo sapiens: topo70 K532R/Y723F protein in complex with a 22-mer duplex DNA oligonucleotide, vapour diffusion at room. Cell dimensions: a = 56.9 A, b = 118.6 A, c = 71.7 A, beta = 98.3° [Interthal 2004]
Cloning in Homo sapiens: overexpressed in yeast [Knudsen 1996]; expression mutant cells of Saccharomyces cerevisiae [Hotoda 2000]; expression of mutant enzymes in Saccharomyces cerevisiae [Interthal 2004]; Escherichia coli competent cells BL21(DE3)pLysS, JM109 [Gao 2006]; BPV1 glutathione S-transferase (GST)-E1, BPV1 GST-E1 DBD, BPV1 E2, and the human papillomavirus type 11 (HPV11) GST-E1 truncation mutant (aa 589 to 649) expressed in Escherichia coli BL21(DE3) [Hu 2006]; Saccharomyces cerevisiae strains EKY2 (MATa, top1D) and EKY3(MATa, top1D) [Koster 2007]; EKY3 yeast cells [Fiorani 2006]; transformed into the yeast Saccharomyces cerevisiae top1alpha strain RS190 by the lithium acetate procedure [Froehlich 2008]; expressed in Saccharomyces cerevisiae strain EKY3 [Losasso 2008]; expression of FLAG-tagged K681A mutant enzyme in Saccharomyces cerevisiae [Fiorani 2009]; expression in Saccharaomyces cerevisiae top1 null strain RS190 [Gentry 2011]; recombinant His-tagged full-length enzyme and enzyme fragments expression in Saccharomyces cerevisiae [Ishikawa 2012]; gene Top1, recombinant expression in Saccharomyces cerevisiae strain EKY3 from YCpGAL1-e-Top1 single copy plasmid, N-terminally epitope-tagged with sequence DYKDDDY [Arno 2013]; expressed in Pichia pastoris strains KM71H and X33 [Ang 2016]; expressed in Saccharomyces cerevisiae [Wright 2015]; expressed in Pichia pastoris strains X33, GS115, SMD1168H and KM71H [Chan 2018]
Purification in Homo sapiens: partial [Hyder 1986, Hotoda 2000]; enzyme overexpressed in yeast [Knudsen 1996]; mutant enzymes [Interthal 2004]; Human Topo I purified from extracts of baculovirus-infected Sf9 or Hi-5 cells [Hu 2006]; chitin affinity chromatography followed by chromatography on hydroxyapatite [Khopde 2008]; phosphocellulose chromatography [Losasso 2008]; native enzyme partially from Hut 78 cells by nuclear extract preparation [Pham 2009]; recombinant His-tagged full-length enzyme and enzyme fragments from Saccharomyces cerevisiae by nickel affinity chromatography and cation exchange chromatography [Ishikawa 2012]; N-terminally epitope-tagged with sequence DYKDDDY, i.e. FLAG-tag, recombinant enzyme from Saccharomyces cerevisiae strain EKY3 by immunoaffinity chromatography [Arno 2013]; phosphocellulose column chromatography and FLAG affinity column chromatography [Wright 2015]
Application in Homo sapiens: drug development (DNA topoisomerase I is a potential target for chemotherapy) [Reguera 2006]; pharmacology (Topo I targets for design of antitumor agents) [Basnet 2007]; drug development (dimeric compounds are promising candidates to be further elaborated as anticancer leads) [Qin 2007]; drug development (Top1 inhibitors approved for the treatment of cancer) [Nagarajan 2006b]; drug development (anticancer agents that target TOP1 achieve their cytotoxic effects by stabilizing and trapping the cleavable TOP1-DNA complex, which ultimately leads to the accumulation of DNA strand breaks and cell death) [Khan 2007]; drug development (potential target for drug treatment against smallpox and molluscum contagiosum virus) [Bond 2006]; drug development (topoisomerasedrug interactions for clinical development of chemotherapeutics) [Koster 2007]; drug development (inhibitors promising lead compounds of novel antitumor drugs) [Li 2009]; drug development (topo-I inhibitors as new anticancer drugs) [Han 2008]; drug development (inhibitors are antitumor agents) [Beretta 2008]; drug development (enzyme is target of several anticancer drugs) [Lopez-Lazaro 2008]; pharmacology (topoisomerase I is the target for camptothecin-based anticancer drugs that act by increasing levels of topoisomerase I-mediated DNA scission) [Gentry 2011]; medicine (the enzyme is an anti-cancer target) [Laco 2011]; drug development (the enzyme is a potential selective target for chemotherapy and drug development against malaria) [Cortopassi 2014]; diagnostics (the enzyme hTopI is a biomarker for camptothecin-based therapy at direct determination of the drug response level) [Proszek 2013]; drug development (the enzyme is often upregulated in cancer cells, and it is a target for chemotherapeutic drugs of the camptothecin family) [Proszek 2013]
Names used in Homo sapiens: htopo I [Ting 2003]; DNA topoisomerase IIIalpha [Hotoda 2000]; hTopo IIIalpha [Goulaouic 1999]; topoisomerase IIIalpha [Goulaouic 1999]; Topoisomerase I [Interthal 2004, Soe 2006, Basnet 2007, Qin 2007, Nagarajan 2006a, Nagarajan 2006b, Hede 2007, Khan 2007, Hu 2006, Koster 2007, Fiorani 2006, Rockstroh 2007, Zhang 2008, Khopde 2008, Zhai 2008, Cheng 2008a, Dallavalle 2008, Li 2009, Dezhenkova 2008, Ambrosini 2008, Beretta 2008, Lopez-Lazaro 2008, Hackbarth 2008, Sordet 2008, Diana 2008]; Topoisomerase I [Cinelli 2008, Sirikantaramas 2008, Galvez-Peralta 2009, Chua 2009, Cho 2009, Cinelli 2009, Thapa 2010, Kostopoulos 2009, Shuai 2009, You 2009, Song 2010, Chan 2009, Tuduri 2009, Malina 2009, Szklarczyk 2009, Karki 2010, Khadka 2011, Shi 2011, Jeong 2011, Kurtzberg 2011, Arlt 2010, Jun 2011, Thapa 2011, Peterson 2011, Arjmand 2010]; Topoisomerase I [Gentry 2011, Ishikawa 2012, Arno 2013, Liu 2011a, Conda-Sheridan 2013, Gongora 2011, Laco 2011, Douarre 2012, Cortopassi 2014, Proszek 2013]; DNA topoisomerase I [Soe 2006, Gao 2006, Reguera 2006, Qin 2007, Koster 2007, Cheng 2008a, Cheng 2008b, Han 2008, Lopez-Lazaro 2008, Lebedeva 2008, Gul 2009, Alpan 2009, Pham 2009, Wang 2010a, Capranico 2010, Drwal 2011, Cortopassi 2014, Tian 2018, de Oliveira Figueiredo 2014, Ang 2016, Yu 2015, Wu 2018, Kumar 2014, Wright 2015, Jensen 2016]; DNA topoisomerase I [Ranjan 2017, D'Alfonso 2016, Xin 2017, Chan 2018, Gokduman 2016, Manzo 2018]; hTopoI (htopoI readily and very efficiently forms double cleavage complexes after the relaxation of negatively supercoiled plasmid DNA both with recombinant enzyme and with purified htopoI. When topo I is isolated from HeLa S3 cells, a considerable fraction migrates to the same gel electrophoretic position as topo I bearing a covalently bound 13-mer oligonucleotide. This may suggest that double cleavage complexes also form under intracellular conditions) [Soe 2006]; TopI [Reguera 2006, Chan 2009]; topoisomerase IB [Christmann-Franck 2007]; Topo I [Basnet 2007, Hu 2006, Froehlich 2008, Khopde 2008, Zhai 2008, Dallavalle 2008, Li 2009, Dezhenkova 2008, Ambrosini 2008, Han 2008, Lopez-Lazaro 2008, Kostopoulos 2009, Shuai 2009, Shi 2011, Jeong 2011, Jun 2011, Ishikawa 2012, Liu 2011a, Wu 2018, Kumar 2014, Gokduman 2016]; Top1 [Nagarajan 2006a, Nagarajan 2006b, Zhang 2008, Cheng 2008a, Goswami 2008, Lebedeva 2008, Sordet 2008, Cinelli 2008, Sirikantaramas 2008, Lebedeva 2009, Wang 2010a, Cinelli 2009, Tuduri 2009, Kurtzberg 2011, Peterson 2011, Arno 2013, Conda-Sheridan 2013, Gongora 2011, Laco 2011, Drwal 2011, Tian 2018, de Oliveira Figueiredo 2014, Puc 2015, Yu 2015, Wright 2015]

References:
[Liu 1983] Liu, L.F. HeLa topoisomerase I (1983), Methods Enzymol., 100, 133-137.
[Hyder 1986] Hyder, S.M.; Baldi, A.; Crespi, M.; Wittliff, J.L. Rapid purification of topoisomerase I from human breast cancer cells by high-performance liquid chromatography (1986), J. Chromatogr., 359, 433-447.
[Gellert 1981] Gellert, M. DNA topoisomerases (1981), Annu. Rev. Biochem., 50, 879-910.
[Suzuki 1989] Suzuki, M.; Takagi, E.; Kojima, K.; Izuta, S.; Yoshida, S. Rapid purification and structural study of DNA topoisomerase I from human Burkitt lymphoma Raji cells (1989), J. Biochem., 106, 742-744.
[Knudsen 1996] Knudsen, B.R.; Straub, T.; Boege, F. Separation and functional analysis of eukaryotic DNA topoisomerases by chromatography and electrophoresis (1996), J. Chromatogr., 684, 307-321.
[Ting 2003] Ting, C.Y.; Hsu, C.T.; Hsu, H.T.; Su, J.S.; Chen, T.Y.; Tarn, W.Y.; Kuo, Y.H.; Whang-Peng, J.; Liu, L.F.; Hwang, J. Isodiospyrin as a novel human DNA topoisomerase I inhibitor (2003), Biochem. Pharmacol., 66, 1981-1991.
[Hotoda 2000] Hotoda, N.; Hanai, R. Characterization of recombinant human DNA topoisomerase IIIalpha activity expressed in yeast (2000), J. Biochem., 127, 1109-1113.
[Goulaouic 1999] Goulaouic, H.; Roulon, T.; Flamand, O.; Grondard, L.; Lavelle, F.; Riou, J.F. Purification and characterization of human DNA topoisomerase IIIalpha (1999), Nucleic Acids Res., 27, 2443-2450.
[Interthal 2004] Interthal, H.; Quigley, P.M.; Hol, W.G.; Champoux, J.J. The role of lysine 532 in the catalytic mechanism of human topoisomerase I (2004), J. Biol. Chem., 279, 2984-2992.
[Soe 2006] Soe, K.; Hartung, S.; Grosse, F. Human topoisomerase I forms double cleavage complexes on natural DNA (2006), Biochem. Biophys. Res. Commun., 349, 178-185.
[Gao 2006] Gao, R.; Zhang, Y.; Dedkova, L.; Choudhury, A.K.; Rahier, N.J.; Hecht, S.M. Effects of modification of the active site tyrosine of human DNA topoisomerase I (2006), Biochemistry, 45, 8402-8410.
[Reguera 2006] Reguera, R.M.; Redondo, C.M.; Gutierrez de Prado, R.; Perez-Pertejo, Y.; Balana-Fouce, R. DNA topoisomerase I from parasitic protozoa: a potential target for chemotherapy (2006), Biochim. Biophys. Acta, 1759, 117-131.
[Christmann-Franck 2007] Christmann-Franck, S.; Fermandjian, S.; Mirambeau, G.; Der Garabedian, P.A. Molecular modelling studies on the interactions of human DNA topoisomerase IB with pyridoxal-compounds (2007), Biochimie, 89, 468-473.
[Basnet 2007] Basnet, A.; Thapa, P.; Karki, R.; Na, Y.; Jahng, Y.; Jeong, B.S.; Jeong, T.C.; Lee, C.S.; Lee, E.S. 2,4,6-Trisubstituted pyridines: Synthesis, topoisomerase I and II inhibitory activity, cytotoxicity, and structure-activity relationship (2007), Bioorg. Med. Chem., 15, 4351-4359.
[Qin 2007] Qin, Y.; Pang, J.Y.; Chen, W.H.; Zhao, Z.Z.; Liu, L.; Jiang, Z.H. Inhibition of DNA topoisomerase I by natural and synthetic mono- and dimeric protoberberine alkaloids (2007), Chem. Biodivers., 4, 481-487.
[Nagarajan 2006a] Nagarajan, M.; Morrell, A.; Antony, S.; Kohlhagen, G.; Agama, K.; Pommier, Y.; Ragazzon, P.A.; Garbett, N.C.; Chaires, J.B.; Hollingshead, M.; Cushman, M. Synthesis and biological evaluation of bisindenoisoquinolines as topoisomerase I inhibitors (2006), J. Med. Chem., 49, 5129-5140.
[Nagarajan 2006b] Nagarajan, M.; Morrell, A.; Ioanoviciu, A.; Antony, S.; Kohlhagen, G.; Agama, K.; Hollingshead, M.; Pommier, Y.; Cushman, M. Synthesis and evaluation of indenoisoquinoline topoisomerase I inhibitors substituted with nitrogen heterocycles (2006), J. Med. Chem., 49, 6283-6289.
[Hede 2007] Hede, M.S.; Petersen, R.L.; Froehlich, R.F.; Krueger, D.; Andersen, F.F.; Andersen, A.H.; Knudsen, B.R. Resolution of Holliday junction substrates by human topoisomerase I (2007), J. Mol. Biol., 365, 1076-1092.
[Khan 2007] Khan, Q.A.; Pilch, D.S. Topoisomerase I-mediated DNA cleavage induced by the minor groove-directed binding of bibenzimidazoles to a distal site (2007), J. Mol. Biol., 365, 561-569.
[Hu 2006] Hu, Y.; Clower, R.V.; Melendy, T. Cellular topoisomerase I modulates origin binding by bovine papillomavirus type 1 E1 (2006), J. Virol., 80, 4363-4371.
[Bond 2006] Bond, A.; Reichert, Z.; Stivers, J.T. Novel and specific inhibitors of a poxvirus type I topoisomerase (2006), Mol. Pharmacol., 69, 547-557.
[Koster 2007] Koster, D.A.; Palle, K.; Bot, E.S.; Bjornsti, M.A.; Dekker, N.H. Antitumour drugs impede DNA uncoiling by topoisomerase I (2007), Nature, 448, 213-217.
[Fiorani 2006] Fiorani, P.; Chillemi, G.; Losasso, C.; Castelli, S.; Desideri, A. The different cleavage DNA sequence specificity explains the camptothecin resistance of the human topoisomerase I Glu418Lys mutant (2006), Nucleic Acids Res., 34, 5093-5100.
[Rockstroh 2007] Rockstroh, A.; Kleinert, A.; Kramer, M.; Grosse, F.; Soe, K. Cellular stress triggers the human topoisomerase I damage response independently of DNA damage in a p53 controlled manner (2007), Oncogene, 26, 123-131.
[Zhang 2008] Zhang, H.; Pommier, Y. Mitochondrial topoisomerase I sites in the regulatory D-loop region of mitochondrial DNA (2008), Biochemistry, 47, 11196-11203.
[Froehlich 2008] Froehlich, R.F.; Juul, S.; Nielsen, M.B.; Vinther, M.; Veigaard, C.; Hede, M.S.; Andersen, F.F. Identification of a minimal functional linker in human topoisomerase I by domain swapping with Cre recombinase (2008), Biochemistry, 47, 7127-7136.
[Khopde 2008] Khopde, S.; Roy, R.; Simmons, D.T. The binding of topoisomerase I to T antigen enhances the synthesis of RNA-DNA primers during simian virus 40 DNA replication (2008), Biochemistry, 47, 9653-9660.
[Zhai 2008] Zhai, B.; Shuai, L.; Yang, L.; Weng, X.; Wu, L.; Wang, S.; Tian, T.; Wu, X.; Zhou, X.; Zheng, C. Octa-substituted anionic porphyrins: topoisomerase I inhibition and tumor cell apoptosis induction (2008), Bioconjug. Chem., 19, 1535-1542.
[Cheng 2008a] Cheng, Y.; An, L.K.; Wu, N.; Wang, X.D.; Bu, X.Z.; Huang, Z.S.; Gu, L.Q. Synthesis, cytotoxic activities and structure-activity relationships of topoisomerase I inhibitors: indolizinoquinoline-5,12-dione derivatives (2008), Bioorg. Med. Chem., 16, 4617-4625.
[Dallavalle 2008] Dallavalle, S.; Gattinoni, S.; Mazzini, S.; Scaglioni, L.; Merlini, L.; Tinelli, S.; Beretta, G.L.; Zunino, F. Synthesis and cytotoxic activity of a new series of topoisomerase I inhibitors (2008), Bioorg. Med. Chem. Lett., 18, 1484-1489.
[Li 2009] Li, Z.; Zhai, F.; Zhao, L.; Guo, Q.; You, Q. Design and synthesis of N-methylmaleimide indolocarbazole bearing modified 2-acetamino acid moieties as Topoisomerase I inhibitors (2009), Bioorg. Med. Chem. Lett., 19, 406-409.
[Dezhenkova 2008] Dezhenkova, L.G.; Susova, O.Y.; Shchekotikhin, A.E.; Preobrazhenskaya, M.N.; Shtil, A.A. Naphtho[2,3-f]indole-5,10-dione aminoalkyl derivatives: a new class of topoisomerase I inhibitors (2008), Bull. Exp. Biol. Med., 145, 334-337.
[Ambrosini 2008] Ambrosini, G.; Seelman, S.L.; Qin, L.X.; Schwartz, G.K. The cyclin-dependent kinase inhibitor flavopiridol potentiates the effects of topoisomerase I poisons by suppressing Rad51 expression in a p53-dependent manner (2008), Cancer Res., 68, 2312-2320.
[Goswami 2008] Goswami, A.; Qiu, S.; Dexheimer, T.S.; Ranganathan, P.; Burikhanov, R.; Pommier, Y.; Rangnekar, V.M. Par-4 binds to topoisomerase 1 and attenuates its DNA relaxation activity (2008), Cancer Res., 68, 6190-6198.
[Cheng 2008b] Cheng, X.; Wang, D.; Jiang, L.; Yang, D.; Chem. Biodivers. 5, 1335-1344 (2008) DNA topoisomerase I inhibitory alkaloids from Corydalis saxicola
[Han 2008] Han, H.J.; Tan, N.H.; Zeng, G.Z.; Fan, J.T.; Huang, H.Q.; Ji, C.J.; Jia, R.R.; Zhao, Q.S.; Zhang, Y.J.; Hao, X.J.; Wang, L.Q. Natural inhibitors of DNA topoisomerase I with cytotoxicities (2008), Chem. Biodivers., 5, 1364-1368.
[Beretta 2008] Beretta, G.L.; Perego, P.; Zunino, F. Targeting topoisomerase I: molecular mechanisms and cellular determinants of response to topoisomerase I inhibitors (2008), Expert Opin. Ther. Targets, 12, 1243-1256.
[Lopez-Lazaro 2008] Lopez-Lazaro, M.; Willmore, E.; Elliott, S.L.; Austin, C.A. Selenite induces topoisomerase I and II-DNA complexes in K562 leukemia cells (2008), Int. J. Cancer, 123, 2217-2221.
[Lebedeva 2008] Lebedeva, N.; Rechkunova, N.; Boiteux, S.; Lavrik, O. Trapping of human DNA topoisomerase I by DNA structures mimicking intermediates of DNA repair (2008), IUBMB Life, 60, 130-134.
[Hackbarth 2008] Hackbarth, J.S.; Galvez-Peralta, M.; Dai, N.T.; Loegering, D.A.; Peterson, K.L.; Meng, X.W.; Karnitz, L.M.; Kaufmann, S.H. Mitotic phosphorylation stimulates DNA relaxation activity of human topoisomerase I (2008), J. Biol. Chem., 283, 16711-16722.
[Sordet 2008] Sordet, O.; Goldman, A.; Redon, C.; Solier, S.; Rao, V.A.; Pommier, Y. Topoisomerase I requirement for death receptor-induced apoptotic nuclear fission (2008), J. Biol. Chem., 283, 23200-23208.
[Gul 2009] Gul, H.I.; Cizmecioglu, M.; Zencir, S.; Gul, M.; Canturk, P.; Atalay, M.; Topcu, Z. Cytotoxic activity of 4-hydroxychalcone derivatives against Jurkat cells and their effects on mammalian DNA topoisomerase I (2009), J. Enzyme Inhib. Med. Chem., 24, 804-807.
[Alpan 2009] Alpan, A.S.; Zencir, S.; Zupko, I.; Coban, G.; Rethy, B.; Gunes, H.S.; Topcu, Z. Biological activity of bis-benzimidazole derivatives on DNA topoisomerase I and HeLa, MCF7 and A431 cells (2009), J. Enzyme Inhib. Med. Chem., 24, 844-849.
[Diana 2008] Diana, P.; Martorana, A.; Barraja, P.; Montalbano, A.; Dattolo, G.; Cirrincione, G.; Dallacqua, F.; Salvador, A.; Vedaldi, D.; Basso, G.; Viola, G. Isoindolo[2,1-a]quinoxaline derivatives, novel potent antitumor agents with dual inhibition of tubulin polymerization and topoisomerase I (2008), J. Med. Chem., 51, 2387-2399.
[Cinelli 2008] Cinelli, M.A.; Morrell, A.; Dexheimer, T.S.; Scher, E.S.; Pommier, Y.; Cushman, M. Design, synthesis, and biological evaluation of 14-substituted aromathecins as topoisomerase I inhibitors (2008), J. Med. Chem., 51, 4609-4619.
[Losasso 2008] Losasso, C.; Cretaio, E.; Fiorani, P.; DAnnessa, I.; Chillemi, G.; Benedetti, P. A single mutation in the 729 residue modulates human DNA topoisomerase IB DNA binding and drug resistance (2008), Nucleic Acids Res., 36, 5635-5644.
[Sirikantaramas 2008] Sirikantaramas, S.; Yamazaki, M.; Saito, K. Mutations in topoisomerase I as a self-resistance mechanism coevolved with the production of the anticancer alkaloid camptothecin in plants (2008), Proc. Natl. Acad. Sci. USA, 105, 6782-6786.
[Pham 2009] Pham, M.H.; Kondapalli, N.; Reckord, C.L.; Foglesong, P.D. Interleukin-2 induces the activities of DNA topoisomerase I and DNA topoisomerase II in HuT 78 cells (2009), Biochem. Biophys. Res. Commun., 390, 577-580.
[Lebedeva 2009] Lebedeva, N.A.; Rechkunova, N.I.; Agama, K.; Pommier, Y.; Lavrik, O.I. Interaction of DNA topoisomerase 1 with DNA intermediates and proteins of base excision repair (2009), Biochemistry (Moscow), 74, 1278-1284.
[Galvez-Peralta 2009] Galvez-Peralta, M.; Hackbarth, J.S.; Flatten, K.S.; Kaufmann, S.H.; Hiasa, H.; Xing, C.; Ferguson, D.M. On the role of topoisomerase I in mediating the cytotoxicity of 9-aminoacridine-based anticancer agents (2009), Bioorg. Med. Chem. Lett., 19, 4459-4462.
[Chua 2009] Chua, S.; Quek, N.; Li, M.; Ng, M.; Yuan, W.; Chua, M.; Guo, J.; Koh, L.; Ye, R.; Li, T. Nick-containing oligonucleotides as human topoisomerase I inhibitors (2009), Bioorg. Med. Chem. Lett., 19, 618-623.
[Cho 2009] Cho, H.J.; Jung, M.J.; Kwon, Y.; Na, Y. Oxiranylmethyloxy or thiiranylmethyloxy-azaxanthones and -acridone analogues as potential topoisomerase I inhibitors (2009), Bioorg. Med. Chem. Lett., 19, 6766-6769.
[Wang 2010a] Wang, P.; Ownby, S.; Zhang, Z.; Yuan, W.; Li, S. Cytotoxicity and inhibition of DNA topoisomerase I of polyhydroxylated triterpenoids and triterpenoid glycosides (2010), Bioorg. Med. Chem. Lett., 20, 2790-2796.
[Cinelli 2009] Cinelli, M.A.; Cordero, B.; Dexheimer, T.S.; Pommier, Y.; Cushman, M. Synthesis and biological evaluation of 14-(aminoalkyl-aminomethyl)aromathecins as topoisomerase I inhibitors: investigating the hypothesis of shared structure-activity relationships (2009), Bioorg. Med. Chem., 17, 7145-7155.
[Thapa 2010] Thapa, P.; Karki, R.; Thapa, U.; Jahng, Y.; Jung, M.J.; Nam, J.M.; Na, Y.; Kwon, Y.; Lee, E.S. 2-Thienyl-4-furyl-6-aryl pyridine derivatives: synthesis, topoisomerase I and II inhibitory activity, cytotoxicity, and structure-activity relationship study (2010), Bioorg. Med. Chem., 18, 377-386.
[Kostopoulos 2009] Kostopoulos, I.; Karavasilis, V.; Karina, M.; Bobos, M.; Xiros, N.; Pentheroudakis, G.; Kafiri, G.; Papakostas, P.; Vrettou, E.; Fountzilas, G. Topoisomerase I but not thymidylate synthase is associated with improved outcome in patients with resected colorectal cancer treated with irinotecan containing adjuvant chemotherapy (2009), BMC Cancer, 9, 339-348.
[Shuai 2009] Shuai, L.; Wang, S.; Zhang, L.; Fu, B.; Zhou, X. Cationic porphyrins and analogues as new DNA topoisomerase I and II inhibitors (2009), Chem. Biodivers., 6, 827-837.
[You 2009] You, Q.D.; Li, Z.Y.; Huang, C.H.; Yang, Q.; Wang, X.J.; Guo, Q.L.; Chen, X.G.; He, X.G.; Li, T.K.; Chern, J.W. Discovery of a novel series of quinolone and naphthyridine derivatives as potential topoisomerase I inhibitors by scaffold modification (2009), J. Med. Chem., 52, 5649-5661.
[Song 2010] Song, Y.; Shao, Z.; Dexheimer, T.S.; Scher, E.S.; Pommier, Y.; Cushman, M. Structure-based design, synthesis, and biological studies of new anticancer norindenoisoquinoline topoisomerase I inhibitors (2010), J. Med. Chem., 53, 1979-1989.
[Chan 2009] Chan, A.; Chang, W.; Chen, L.; Lee, C.; Chen, C.; Lin, C.; Hwang, J. Evodiamine stabilizes topoisomerase I-DNA cleavable complex to inhibit topoisomerase I activity (2009), Molecules, 14, 1342-1352.
[Tuduri 2009] Tuduri, S.; Crabbe, L.; Conti, C.; Tourriere, H.; Holtgreve-Grez, H.; Jauch, A.; Pantesco, V.; De Vos, J.; Thomas, A.; Theillet, C.; Pommier, Y.; Tazi, J.; Coquelle, A.; Pasero, P. Topoisomerase I suppresses genomic instability by preventing interference between replication and transcription (2009), Nat. Cell Biol., 11, 1315-1324.
[Malina 2009] Malina, J.; Vrana, O.; Brabec, V. Mechanistic studies of the modulation of cleavage activity of topoisomerase I by DNA adducts of mono- and bi-functional PtII complexes (2009), Nucleic Acids Res., 37, 5432-5442.
[Fiorani 2009] Fiorani, P.; Tesauro, C.; Mancini, G.; Chillemi, G.; D'Annessa, I.; Graziani, G.; Tentori, L.; Muzi, A.; Desideri, A. Evidence of the crucial role of the linker domain on the catalytic activity of human topoisomerase I by experimental and simulative characterization of the Lys681Ala mutant (2009), Nucleic Acids Res., 37, 6849-6858.
[Szklarczyk 2009] Szklarczyk, O.; Staron, K.; Cieplak, M. Native state dynamics and mechanical properties of human topoisomerase I within a structure-based coarse-grained model (2009), Proteins, 77, 420-431.
[Capranico 2010] Capranico, G.; Marinello, J.; Baranello, L. Dissecting the transcriptional functions of human DNA topoisomerase I by selective inhibitors: implications for physiological and therapeutic modulation of enzyme activity (2010), Biochim. Biophys. Acta, 1806, 240-250.
[Karki 2010] Karki, R.; Thapa, P.; Kang, M.J.; Jeong, T.C.; Nam, J.M.; Kim, H.L.; Na, Y.; Cho, W.J.; Kwon, Y.; Lee, E.S. Synthesis, topoisomerase I and II inhibitory activity, cytotoxicity, and structure-activity relationship study of hydroxylated 2,4-diphenyl-6-aryl pyridines (2010), Bioorg. Med. Chem., 18, 3066-3077.
[Khadka 2011] Khadka, D.B.; Le, Q.M.; Yang, S.H.; Van, H.T.; Le, T.N.; Cho, S.H.; Kwon, Y.; Lee, K.T.; Lee, E.S.; Cho, W.J. Design, synthesis and docking study of 5-amino substituted indeno[1,2-c]isoquinolines as novel topoisomerase I inhibitors (2011), Bioorg. Med. Chem., 19, 1924-1929.
[Shi 2011] Shi, W.; Marcus, S.L.; Lowary, T.L. Cytotoxicity and topoisomerase I/II inhibition of glycosylated 2-phenyl-indoles, 2-phenyl-benzo[b]thiophenes and 2-phenyl-benzo[b]furans (2011), Bioorg. Med. Chem., 19, 603-612.
[Jeong 2011] Jeong, B.; Choi, H.; Thapa, P.; Karki, R.; Lee, E.; Nam, J.; Na, Y.; Ha, E.; Kwon, Y.; Lee, E. Synthesis, topoisomerase I and II inhibitory activity, cytotoxicity, and structure-activity relationship study of rigid analogues of 2,4,6-trisubstituted pyridine containing 5,6-dihydrobenzo[h]quinoline moiety (2011), Bull. Korean Chem. Soc., 32, 303-306.
[Kurtzberg 2011] Kurtzberg, L.S.; Roth, S.; Krumbholz, R.; Crawford, J.; Bormann, C.; Dunham, S.; Yao, M.; Rouleau, C.; Bagley, R.G.; Yu, X.J.; Wang, F.; Schmid, S.M.; Lavoie, E.J.; Teicher, B.A. Genz-644282, a novel non-camptothecin topoisomerase I inhibitor for cancer treatment (2011), Clin. Cancer Res., 17, 2777-2787.
[Arlt 2010] Arlt, M.F.; Glover, T.W. Inhibition of topoisomerase I prevents chromosome breakage at common fragile sites (2010), DNA Repair, 9, 678-689.
[Jun 2011] Jun, K.Y.; Lee, E.Y.; Jung, M.J.; Lee, O.H.; Lee, E.S.; Park Choo, H.Y.; Na, Y.; Kwon, Y. Synthesis, biological evaluation, and molecular docking study of 3-(3-heteroatom substituted-2-hydroxy-1-propyloxy) xanthone analogues as novel topoisomerase IIalpha catalytic inhibitor (2011), Eur. J. Med. Chem., 46, 1964-1971.
[Thapa 2011] Thapa, U.; Thapa, P.; Karki, R.; Yun, M.; Choi, J.H.; Jahng, Y.; Lee, E.; Jeon, K.H.; Na, Y.; Ha, E.M.; Cho, W.J.; Kwon, Y.; Lee, E.S. Synthesis of 2,4-diaryl chromenopyridines and evaluation of their topoisomerase I and II inhibitory activity, cytotoxicity, and structure-activity relationship (2011), Eur. J. Med. Chem., 46, 3201-3209.
[Peterson 2011] Peterson, K.E.; Cinelli, M.A.; Morrell, A.E.; Mehta, A.; Dexheimer, T.S.; Agama, K.; Antony, S.; Pommier, Y.; Cushman, M. Alcohol-, diol-, and carbohydrate-substituted indenoisoquinolines as topoisomerase I inhibitors: investigating the relationships involving stereochemistry, hydrogen bonding, and biological activity (2011), J. Med. Chem., 54, 4937-4953.
[Arjmand 2010] Arjmand, F.; Muddassir, M. Design and synthesis of heterobimetallic topoisomerase I and II inhibitor complexes: In vitro DNA binding, interaction with 5'-GMP and 5'-TMP and cleavage studies (2010), J. Photochem. Photobiol. B, 101, 37-46.
[Gentry 2011] Gentry, A.C.; Juul, S.; Veigaard, C.; Knudsen, B.R.; Osheroff, N. The geometry of DNA supercoils modulates the DNA cleavage activity of human topoisomerase I (2011), Nucleic Acids Res., 39, 1014-1022.
[Ishikawa 2012] Ishikawa, T.; Krzysko, K.A.; Kowalska-Loth, B.; Skrajna, A.M.; Czubaty, A.; Girstun, A.; Cieplak, M.K.; Lesyng, B.; Staron, K. Activities of topoisomerase I in its complex with SRSF1 (2012), Biochemistry, 51, 1803-1816.
[Arno 2013] Arno, B.; Coletta, A.; Tesauro, C.; Zuccaro, L.; Fiorani, P.; Lentini, S.; Galloni, P.; Conte, V.; Floris, B.; Desideri, A. A small organic compound enhances the religation reaction of human topoisomerase I and identifies crucial elements for the religation mechanism (2013), Biosci. Rep., 33, e00025.
[Liu 2011a] Liu, W.; Zhu, L.; Guo, W.; Zhuang, C.; Zhang, Y.; Sheng, C.; Cheng, P.; Yao, J.; Wang, W.; Dong, G.; Wang, S.; Miao, Z.; Zhang, W. Synthesis and biological evaluation of novel 7-acyl homocamptothecins as Topoisomerase I inhibitors (2011), Eur. J. Med. Chem., 46, 2408-2414.
[Conda-Sheridan 2013] Conda-Sheridan, M.; Reddy, P.V.; Morrell, A.; Cobb, B.T.; Marchand, C.; Agama, K.; Chergui, A.; Renaud, A.; Stephen, A.G.; Bindu, L.K.; Pommier, Y.; Cushman, M. Synthesis and biological evaluation of indenoisoquinolines that inhibit both tyrosyl-DNA phosphodiesterase I (Tdp1) and topoisomerase I (Top1) (2013), J. Med. Chem., 56, 182-200.
[Gongora 2011] Gongora, C.; Vezzio-Vie, N.; Tuduri, S.; Denis, V.; Causse, A.; Auzanneau, C.; Collod-Beroud, G.; Coquelle, A.; Pasero, P.; Pourquier, P.; Martineau, P.; Del Rio, M. New topoisomerase I mutations are associated with resistance to camptothecin (2011), Mol. Cancer, 10, 64.
[Laco 2011] Laco, G.S. Evaluation of two models for human topoisomerase I interaction with dsDNA and camptothecin derivatives (2011), PLoS ONE, 6, e24314.
[Drwal 2011] Drwal, M.N.; Agama, K.; Wakelin, L.P.; Pommier, Y.; Griffith, R. Exploring DNA topoisomerase I ligand space in search of novel anticancer agents (2011), PLoS ONE, 6, e25150.
[Douarre 2012] Douarre, C.; Sourbier, C.; Dalla Rosa, I.; Brata Das, B.; Redon, C.E.; Zhang, H.; Neckers, L.; Pommier, Y. Mitochondrial topoisomerase I is critical for mitochondrial integrity and cellular energy metabolism (2012), PLoS ONE, 7, e41094.
[Cortopassi 2014] Cortopassi, W.A.; Penna-Coutinho, J.; Aguiar, A.C.; Pimentel, A.S.; Buarque, C.D.; Costa, P.R.; Alves, B.R.; Franca, T.C.; Krettli, A.U. Theoretical and experimental studies of new modified isoflavonoids as potential inhibitors of topoisomerase I from Plasmodium falciparum (2014), PLoS ONE, 9, e91191.
[Proszek 2013] Proszek, J.; Roy, A.; Jakobsen, A.K.; Fr?hlich, R.; Knudsen, B.R.; Stougaard, M. Topoisomerase I as a biomarker: detection of activity at the single molecule level (2013), Sensors, 14, 1195-1207.
[Tian 2018] Tian, Q.T.; Ding, C.Y.; Song, S.S.; Wang, Y.Q.; Zhang, A.; Miao, Z.H. New tanshinone I derivatives S222 and S439 similarly inhibit topoisomerase I/II but reveal different p53-dependency in inducing G2/M arrest and apoptosis (2018), Biochem. Pharmacol., 154, 255-264 .
[de Oliveira Figueiredo 2014] de Oliveira Figueiredo, P.; Perdomo, R.T.; Garcez, F.R.; de Fatima Cepa Matos, M.; de Carvalho, J.E.; Garcez, W.S. Further constituents of Galianthe thalictroides (Rubiaceae) and inhibition of DNA topoisomerases I and IIalpha by its cytotoxic beta-carboline alkaloids (2014), Bioorg. Med. Chem. Lett., 24, 1358-1361 .
[Puc 2015] Puc, J.; Kozbial, P.; Li, W.; Tan, Y.; Liu, Z.; Suter, T.; Ohgi, K.A.; Zhang, J.; Aggarwal, A.K.; Rosenfeld, M.G. Ligand-dependent enhancer activation regulated by topoisomerase-I activity (2015), Cell, 160, 367-380 .
[Ang 2016] Ang, R.; Teoh, L.; Chan, M.; Miswan, N.; Khoo, B. Comparing the expression of human DNA topoisomerase I in KM71H and X33 strains of Pichia pastoris (2016), Electron. J. Biotechnol., 21, 9-17 .
[Yu 2015] Yu, L.M.; Zhang, X.R.; Li, X.B.; Yang, Y.; Wei, H.Y.; He, X.X.; Gu, L.Q.; Huang, Z.S.; Pommier, Y.; An, L.K. Synthesis and biological evaluation of 6-substituted indolizinoquinolinediones as catalytic DNA topoisomerase I inhibitors (2015), Eur. J. Med. Chem., 101, 525-533 .
[Wu 2018] Wu, G.; Qi, X.; Mo, X.; Yu, G.; Wang, Q.; Zhu, T.; Gu, Q.; Liu, M.; Li, J.; Li, D. Structure-based discovery of cytotoxic dimeric tetrahydroxanthones as potential topoisomerase I inhibitors from a marine-derived fungus (2018), Eur. J. Med. Chem., 148, 268-278 .
[Kumar 2014] Kumar, A.; Bora, U. Molecular docking studies of curcumin natural derivatives with DNA topoisomerase I and II-DNA complexes (2014), Interdiscip. Sci. Comput. Life Sci., 6, 285-291 .
[Wright 2015] Wright, C.M.; van der Merwe, M.; DeBrot, A.H.; Bjornsti, M.A. DNA topoisomerase I domain interactions impact enzyme activity and sensitivity to camptothecin (2015), J. Biol. Chem., 290, 12068-12078 .
[Jensen 2016] Jensen, N.F.; Agama, K.; Roy, A.; Smith, D.H.; Pfister, T.D.; R?mer, M.U.; Zhang, H.L.; Doroshow, J.H.; Knudsen, B.R.; Stenvang, J.; Bruenner, N.; Pommier, Y. Characterization of DNA topoisomerase I in three SN-38 resistant human colon cancer cell lines reveals a new pair of resistance-associated mutations (2016), J. Exp. Clin. Cancer Res., 35, 56 .
[Ranjan 2017] Ranjan, N.; Story, S.; Fulcrand, G.; Leng, F.; Ahmad, M.; King, A.; Sur, S.; Wang, W.; Tse-Dinh, Y.C.; Arya, D.P. Selective inhibition of Escherichia coli RNA and DNA topoisomerase I by Hoechst 33258 derived mono- and bisbenzimidazoles (2017), J. Med. Chem., 60, 4904-4922 .
[D'Alfonso 2016] D'Alfonso, A.; Di Felice, F.; Carlini, V.; Wright, C.M.; Hertz, M.I.; Bjornsti, M.A.; Camilloni, G. Molecular mechanism of DNA topoisomerase I-dependent rDNA silencing Sir2p recruitment at ribosomal genes (2016), J. Mol. Biol., 428, 4905-4916 .
[Xin 2017] Xin, L.T.; Liu, L.; Shao, C.L.; Yu, R.L.; Chen, F.L.; Yue, S.J.; Wang, M.; Guo, Z.L.; Fan, Y.C.; Guan, H.S.; Wang, C.Y. Discovery of DNA topoisomerase I inhibitors with low-cytotoxicity based on virtual screening from natural products (2017), Mar. Drugs, 15, pii: E217 .
[Chan 2018] Chan, M.K.; Lim, S.K.; Miswan, N.; Chew, A.L.; Noordin, R.; Khoo, B.Y. Expression of stable and active human DNA topoisomerase I in Pichia pastoris (2018), Protein Expr. Purif., 141, 52-62 .
[Gokduman 2016] Gokduman, K. Strategies targeting DNA topoisomerase I in cancer chemotherapy camptothecins, nanocarriers for camptothecins, organic non-camptothecin compounds and metal complexes (2016), Curr. Drug Targets, 17, 1928-1939 .
[Manzo 2018] Manzo, S.G.; Hartono, S.R.; Sanz, L.A.; Marinello, J.; De Biasi, S.; Cossarizza, A.; Capranico, G.; Chedin, F. DNA topoisomerase I differentially modulates R-loops across the human genome (2018), Genome Biol., 19, 100 .